MNXR198501: 2-oxoisovalerate dehydrogenase (acylating; 3-methyl-2-oxopentanoate)

Reaction: NADH (MNXM10) + (2S)-2-methylbutanoyl-CoA (MNXM1364163) + CO2 (MNXM13) = 3-methyl-2-oxopentanoate (MNXM1363844) + CoA (MNXM727276) + NAD(+) (MNXM8)
Mass and charge balanced.
EC numbers: 1.2.1; 1.2.1.25 (branched-chain alpha-keto acid dehydrogenase system); 1.2.4.4 (3-methyl-2-oxobutanoate dehydrogenase (2-methylpropanoyl-transferring)); 1.8.1.4 (dihydrolipoyl dehydrogenase); 2.3.1.168 (dihydrolipoyllysine-residue (2-methylpropanoyl)transferase)

The same reaction in each source database:
- BiGG OIVD3 (2-oxoisovalerate dehydrogenase (acylating; 3-methyl-2-oxopentanoate)): CO2 CO2 + Nicotinamide adenine dinucleotide - reduced + 2-Methylbutanoyl-CoA = (S)-3-Methyl-2-oxopentanoate + Coenzyme A + Nicotinamide adenine dinucleotide
- BiGG OIVD3m (2-oxoisovalerate dehydrogenase (acylating; 3-methyl-2-oxopentanoate), mitochondrial): CO2 CO2 + Nicotinamide adenine dinucleotide - reduced + 2-Methylbutanoyl-CoA = (S)-3-Methyl-2-oxopentanoate + Coenzyme A + Nicotinamide adenine dinucleotide
- SABIO-RK 3001: NAD+ + Coenzyme A + 3-Methyl-2-oxopentanoate = NADH + H+ + CO2 + 2-Methylbutanoyl-CoA
